DSIF complex (DSIF complex [nucleoplasm])
Signalling relations curated in SPIKE. Organism: Homo sapiens.
Generated from Reactome DSIF_complex__nucleoplasm_1

- Complex with members: SUPT5H, SUPT4H1
- Member of: RNA Pol II (hypophosphorylated) complex bound to D (complex)